Reaction: (2R,3E)-phycocyanobilin + an apo-[allophycocyanin beta-subunit] = an [allophycocyanin beta-subunit]-Cys84-phycocyanobilin
Mass and charge balanced.

The same reaction in each source database:
- MetaCyc: an [allophycocyanin beta-subunit]-Cys84-phycocyanobilin <= an apo-[allophycocyanin beta-subunit] + (2R,3E)-phycocyanobilin

Names: phycobiliprotein cysteine-84 phycobilin lyase
EC numbers: 4.4.1.29 (phycobiliprotein cysteine-84 phycobilin lyase)
Source identifiers: MetaCyc RXN-15995
MetaNetX MNXR119765
